Pathway: L-lysine degradation via saccharopine pathway
Organism: Pseudomonas aeruginosa (strain ATCC 15692 / DSM 22644 / CIP 104116 / JCM 14847 / LMG 12228 / 1C / PRS 101 / PAO1)

Class: Amino-acid degradation

Sub-pathway: glutaryl-CoA from L-lysine
Step 6 of 6: Dihydrolipoyllysine-residue succinyltransferase component of 2-oxoglutarate dehydrogenase complex, gene sucB (PA1586), UniProt Q9I3D2, EC 2.3.1.61
  N(6)-[(R)-dihydrolipoyl]-L-lysyl-[protein] + succinyl-CoA = N(6)-[(R)-S(8)-succinyldihydrolipoyl]-L-lysyl-[protein] + CoA [RHEA:15213]
  Cofactors: (R)-lipoate
